Pathway figure: Second messenger signals at the leading edge of polarized ameboid cells ()
Paper: Interplay between phosphoinositide lipids and calcium signals at the leading edge of chemotaxing ameboid cells. Joseph J. Falke, et al. Chem Phys Lipids. ;0:73-79. PMC4104151, F1

Caption: Second messenger signals at the leading edge of polarized ameboid cells (). Shown are polarized RAW macrophages illustrating (A) the ruffling leading edge in a phase contrast image, (B) the local Ca2+ signal revealed by YFP-PKCα recruited to the leading edge membrane in a wide field fluorescence image, and (C) the local PI(3,4,5)P3 signal revealed by GFP-PKB/AKT-PH domain recruited to the leading edge membrane in a wide field fluorescence image. (D) Schematic overview of parallel Ca2+ and PI(3,4,5)P3 (PIP3) signals that activate PH and C2 membrane targeting domains, triggering recruitment of signaling proteins to the leading edge membrane (; ; ; ; ; ; ; ; ; ; ; ). The resulting bilayer-associated signaling pathway includes a positive feedback loop that controls actin and membrane remodeling essential for leading edge structure, stability, dynamics, and directed cell migration (; ; ; ; ; ; ; ; ; ; ).
